A compound

## Properties
- Formula: C4H6N2O3R2

## Reactions
- [Hydroxymethylglutaryl-CoA reductase (NADPH)] phosphate + H2O <=> this compound + Orthophosphate (R04542, EC 3.1.3.47)
- ATP + this compound <=> ADP + [Hydroxymethylglutaryl-CoA reductase (NADPH)] phosphate (R04555, EC 2.7.11.31)

This compound is [Hydroxymethylglutaryl-CoA reductase (NADPH)].
KEGG compound C04632

## Comment
- Generic compound in reaction hierarchy

## Cross-references
- PubChem: 7221
